Organisms with evidence: Ocimum basilicum
Source: MetaCyc

Steps:
1. geranyl diphosphate + H2O => (-)-endo-fenchol + diphosphate (EC 4.2.3.10)
   enzyme: fenchol synthase [Ocimum basilicum], encoded by FES (Q5SBP2)
   enzyme: (-)-endo-fenchol cyclase, gene not recorded
2. (-)-endo-fenchol => α-fenchene
   no enzyme is linked to this step in the database
3. α-fenchene + 2 oxygen => α-fenchocamphorone + CO2 + H2O
   enzyme: fenchene dehydrogenase, gene not recorded
4. (-)-endo-fenchol => β-fenchene
   no enzyme is linked to this step in the database
   follows step 1
5. β-fenchene + 2 oxygen => β-fenchocamphorone + CO2 + H2O
   no enzyme is linked to this step in the database

Genes (1): FES

The pathway described above is: fenchol biosynthesis I

Identifier: PWY-6437
Pathway class: Monoterpenoid Biosynthesis
Expected taxonomic range: Viridiplantae
Expected taxonomic range: Viridiplantae
